Pathway figure: Regulation of CTGF Expression by TGFB1 in OsteoblastsTGFB1 induction of CTGF in osteoblasts requires Src, Smad and ERK signaling
Paper: The Role of Connective Tissue Growth Factor (CTGF/CCN2) in Skeletogenesis. John A Arnott, et al. Crit Rev Eukaryot Gene Expr. ;21(1):43-69. PMC3357314, Figure 4
Possible Homo sapiens genes, matched automatically to the figure's text: MAPK3, SMAD2, SMAD1, SMAD7, TGFBR2, TGFBR1, SMAD5, SMAD3, SMAD6, SMAD4, TREH, TGFB1, SRC, MAPK1, SMAD9

Caption: Regulation of CTGF Expression by TGF-β1 in OsteoblastsTGF-β1 induction of CTGF in osteoblasts requires Src, Smad and ERK signaling. The canonical TGF-β1/Smad signaling pathway involves TGF-β1 activation of transmembrane serine/threonine TGF-β1 receptors (TβRI and TβRII) that in turn phosphorylate receptor Smads (Smad 2 and Smad 3). Following activation, Smad 2 and 3 form a trimeric complex with Smad 4, and this complex subsequently translocates to the nucleus, where it binds to Smad binding elements (SBE) in DNA through association with other transcriptional co-activators and/or co-repressors to regulate CTGF. Smad 2 is dispensable for CTGF induction by TGF-β1 in osteoblasts. Src plays a central role in TGF-β1 signaling in osteoblasts by regulating the activation of both Erk and Smad 2 and 3. ERK functions in a combinatorial manner with Smad signaling and facilitates SBE transactivation. In addition, the TRE and SBE are also required for basal and TGF-β1 induced CTGF expression. Future studies are needed to identify other CTGF regulatory mechanisms in osteoblasts.
